FHL1: innate immunity interactions
Curated in InnateDB. Organism: Homo sapiens.

- FHL1 interacts with SMAD4 (physical association). anti tag coimmunoprecipitation, epithelial cell, embryonic kidney cell line, PMID 19139564; anti bait coimmunoprecipitation, hepatocyte, hepatoma cell line, PMID 19139564; affinity chromatography technology, PMID 19139564
- FHL1 physically interacts with SMAD3 (physical interaction). pull down, PMID 19139564
- FHL1 physically interacts with SMAD4 (physical interaction). pull down, PMID 19139564
- MAPK1 interacts with FHL1 (physical association). pull down, PMID 14729955
- Phosphorylation of FHL1 by SRPK1 (phosphorylation reaction; SRPK1 as enzyme, FHL1 as enzyme target). protein kinase assay, PMID 23602568
- SMAD2 interacts with FHL1 (physical association). anti tag coimmunoprecipitation, epithelial cell, embryonic kidney cell line, PMID 19139564; affinity chromatography technology, PMID 19139564
- SMAD2 physically interacts with FHL1 (physical interaction). pull down, PMID 19139564